Possible Homo sapiens genes, matched automatically to the figure's text: FECH, ISCU, NFS1

Caption: Mitochondrial iron co-factor biosynthetic pathways are reliant on FXN iron chaperone function. (A) Heme biosynthesis. The final step is ferrochelatase (FECH)-mediated Fe2+ insertion into protoporphyrin IX. FXN-Fe2+ serves as the iron source for this heme maturation process. (B) The mitochondrial iron–sulfur cluster (ISC) biosynthetic pathway is depicted. The ISC scaffold includes NFS1, ISD11, and ISCU dimers. Delivery of the Fe2+ by FXN follows sulfur addition by cysteine desulferase (not shown). The final step of the formation before release of ISCU containing ISC centers for addition into an apo-enzyme. Protein structure provided through The Protein Data Bank (; ).
Paper: Molecular Defects in Friedreich’s Ataxia: Convergence of Oxidative Stress and Cytoskeletal Abnormalities. Frances M. Smith, et al. Front Mol Biosci. 2020;7:569293. PMC7686857, F1
Pathway figure: Mitochondrial iron co-factor biosynthetic pathways are reliant on FXN iron chaperone function
